Ligand: BAY 367620
Type: synthetic organic

Targets:
mGlu1 receptor [Grm1] (allosteric modulator, negative, selective; pIC50 6.8-8.0; rat; PMID 12695537, 11306677)
mGlu1 receptor [Grm1] (allosteric modulator, negative, selective; pKi 9.5; rat; PMID 11306677)